Sycp3 (MGI:MGI:109542)
GO-CAM causal activity model. Organism: Mus musculus.

Annotated activities:
- Sycp3 acts causally upstream of or within cellular response to leukemia inhibitory factor [expression pattern: PMID 20439489]
- Sycp3 acts causally upstream of or within synaptonemal complex assembly (occurs in oocyte) [genetic interaction: PMID 22164254]
- Sycp3 acts causally upstream of or within mitotic cell cycle [direct assay: PMID 10809667]
- Sycp3 acts causally upstream of or within meiotic cell cycle [direct assay: PMID 12091911]
- Sycp3 acts causally upstream of or within lateral element assembly (occurs in spermatocyte) [genetic interaction: PMID 22164254]
- Sycp3 acts causally upstream of or within spermatogenesis [genetic interaction: PMID 22164254]
- Sycp3 acts causally upstream of or within homologous chromosome pairing at meiosis (occurs in germ cell of ovary; occurs in primary oocyte) [mutant phenotype: PMID 15870106]
- Sycp3 acts causally upstream of or within meiotic DNA repair synthesis (occurs in oocyte) [genetic interaction: PMID 22164254]
- Sycp3 acts causally upstream of or within chiasma assembly (occurs in oocyte) [genetic interaction: PMID 22164254]
- Sycp3 acts causally upstream of or within sperm DNA condensation (occurs in spermatocyte) [genetic interaction: PMID 22164254]
- Sycp3 has protein binding; input Sycp2 [physical interaction: PMID 16717126]
- Sycp3 has protein binding; input Smc3 [physical interaction: PMID 12759374]
- Sycp3 has protein binding; input Rec8 [physical interaction: PMID 12759374]
- Sycp3 has protein binding; input Smc1b [physical interaction: PMID 12759374]
Other statements:
- Sycp3 (located in chromosome (part of oocyte)) [direct assay: PMID 10794082]
- Sycp3 (located in condensed chromosome (part of secondary spermatocyte)) [direct assay: PMID 19625504]
- Sycp3 (located in condensed chromosome) [direct assay: PMID 12591952]
- Sycp3 (located in condensed chromosome, centromeric region) [direct assay: PMID 22854038]
- Sycp3 (located in condensed nuclear chromosome (part of germ cell of ovary; part of female germ cell)) [direct assay: PMID 21621532]
- Sycp3 (located in condensed nuclear chromosome (part of spermatocyte)) [direct assay: PMID 24891606]
- Sycp3 (located in condensed nuclear chromosome) [direct assay: PMID 22863743]
- Sycp3 (located in lateral element (part of mature gamma-delta T cell)) [direct assay: PMID 19283064]
- Sycp3 (located in lateral element (part of spermatocyte)) [direct assay: PMID 18802469]
- Sycp3 (located in lateral element) [direct assay: PMID 22011390]
- Sycp3 (located in male germ cell nucleus (part of spermatocyte)) [direct assay: PMID 17696610]
- Sycp3 (located in nucleus (part of female germ cell; part of germ cell of ovary)) [direct assay: PMID 21621532]
- Sycp3 (located in synaptonemal complex (part of germ line cell)) [direct assay: PMID 17141210]
- Sycp3 (located in synaptonemal complex (part of oocyte)) [direct assay: PMID 18070917]
- Sycp3 (located in synaptonemal complex (part of spermatocyte)) [direct assay: PMID 17912366]
- Sycp3 (located in synaptonemal complex (part of spermatocyte)) [direct assay: PMID 18070917]
- Sycp3 (located in synaptonemal complex (part of spermatocyte)) [direct assay: PMID 27473657]
- Sycp3 (located in synaptonemal complex) [direct assay: PMID 12815066]
- Sycp3 (located in synaptonemal complex) [direct assay: PMID 30718482]
- Sycp3 (located in transverse filament (part of primary oocyte; part of germ cell of ovary)) [direct assay: PMID 15870106]